Regulated entity: PDE4D
Type: protein
Organism: Homo sapiens
Identifier: Q08499-2
Protein name: 3',5'-cyclic-AMP phosphodiesterase 4D

Curated causal relations that act on it:
- MAPK1 (Mitogen-activated protein kinase 1) down-regulates PDE4D by phosphorylation at Ser579 (YQSTIPQsPSPAPDD).
  Evidence (PMID 10828059; Homo sapiens; The effect has been demonstrated using Q08499-5): The pde4d2 isoform is inhibited by erk2 phosphorylation